Molecular responses of legumes to abiotic stress: post-translational modifications of proteins and redox signaling
Molecular responses of legumes to abiotic stress: post-translational modifications of proteins and redox signaling. Manuel A Matamoros, et al. J Exp Bot. 2021 Aug 11;72(16):5876-5892. PMC8355754, F1

Scheme showing the infection process, the major differences between indeterminate and determinate nodules, and some key metabolic pathways in the nodule cells. (A) Briefly, the infection process is as follows: legume roots release flavonoids to the rhizosphere which induce the production of nodulation (Nod) factors in compatible rhizobia (depicted as red dots next to root hairs); Nod factors are recognized by root receptors that activate the symbiotic signaling pathway; rhizobia enter the root through hairs that curve and trap the bacteria inside a curl; invaginations of the cell membrane form infection threads that permit the invasion of the root cortex by rhizobia; a new nodule meristem forms underneath the site of infection; as the nodule grows, the bacteria are released into membrane-bound compartments, the symbiosomes, inside the nodule cells, where the bacteria differentiate into bacteroids and start N2 fixation. As a result, two major types of nodules are formed. Indeterminate nodules of Medicago truncatula and crops such as pea and alfalfa contain a persistent meristem and are generally elongated with a longitudinal gradient of age. Four zones can be distinguished from the apex (distal) to the base (proximal) regions: zone I (meristem), zone II (infection), zone III (N2-fixing), and zone IV (senescent). Determinate nodules of Lotus japonicus and of crops such as soybean and common bean lack permanent meristems and are usually spherical. In this case, N2 fixation takes place in the central infected zone, which also contains uninfected or interstitial cells. Abbreviations of cell layers: c, cortex; e, epidermis; en, endodermis; p, pericycle; vb, vascular bundle. (B) Some key processes in the symbiotic nodule cells. Sucrose from the shoot is metabolized to malate that is transported into bacteroids through dicarboxylate transporters (Dct). In the bacteroids, malate is oxidized, providing energy through the tricarboxylic acid (TCA) cycle and the electron transport chain (ETC) for nitrogenase (N2ase) activity. Fixed nitrogen in the form of ammonium is transported back to the plant where, with some exceptions, it is assimilated into the amides glutamine and asparagine in indeterminate nodules or ureides in determinate nodules. In the cytoplasm of infected cells, leghemoglobin (Lb) transports and delivers O2 to the symbiosomes at a low steady concentration to avoid the inhibition of nitrogenase, but to simultaneously allow high rates of bacteroid respiration. After , , and .
